Adenosylcobalamin biosynthesis in Shewanella baltica (strain OS185)

Class: Cofactor biosynthesis

Sub-pathway: adenosylcobalamin from cob(II)yrinate a,c-diamide
Step 7 of 7: Adenosylcobinamide-GDP ribazoletransferase, gene cobS (Shew185_0978), UniProt A6WJZ2, EC 2.7.8.26
  alpha-ribazole + adenosylcob(III)inamide-GDP = adenosylcob(III)alamin + GMP + H(+) [RHEA:16049]
  alpha-ribazole 5'-phosphate + adenosylcob(III)inamide-GDP = adenosylcob(III)alamin 5'-phosphate + GMP + H(+) [RHEA:23560]
  Cofactors: Mg(2+)
  Location: Cell inner membrane; Multi-pass membrane protein
  Function: Joins adenosylcobinamide-GDP and alpha-ribazole to generate adenosylcobalamin (Ado-cobalamin). Also synthesizes adenosylcobalamin 5'-phosphate from adenosylcobinamide-GDP and alpha-ribazole 5'-phosphate.
  Evidence for the pathway: by sequence model
